MNXR162213: Phospholipase D (18:2(9Z,12Z)/18:3(9Z,12Z,15Z)) (phosphatidylethanolamine)

Reaction: 1-9,12-octadecadienoyl-2-9,12,15-octadecatrienoyl-sn-glycerol-3-phosphate (MNXM1093566) + ethanolamine (MNXM218) = Phosphatidylethanolamine(18:2(9Z,12Z)/18:3(9Z,12Z,15Z)) (MNXM1093893) + H2O (WATER)
Not balanced or not checked.

The same reaction in each source database:
- BiGG PLDPE_LNA_ALNA_c (Phospholipase D (18:2(9Z,12Z)/18:3(9Z,12Z,15Z)) (phosphatidylethanolamine)): Ethanolamine + H+ + 1-9,12-octadecadienoyl-2-9,12,15-octadecatrienoyl-sn-glycerol-3-phosphate = H2O H2O + Phosphatidylethanolamine(18:2(9Z,12Z)/18:3(9Z,12Z,15Z))
